(+)-Valencene (cpd17463) in ModelSEED biochemistry

formula C15H24, charge 0; SMILES C=C(C)[C@@H]1CCC2=CCC[C@@H](C)[C@]2(C)C1; InChIKey QEBNYNLSCGVZOH-NFAWXSAZSA-N

Synonyms: (1R-(1alpha,7beta,8alpha))-1,2,3,5,6,7,8,8a-octahydro-1,8a-dimethyl-7-(1-methylvinyl)naphthalene; (3R,4aS,5R)-4a,5-dimethyl-3-(prop-1-en-2-yl)-1,2,3,4,4a,5,6,7-octahydronaphthalene; ent-7betaH-eremophila-10(1),11-diene; valencene

KEGG C17277; MetaCyc CPD-7989; ChEBI 61700

Formed in:
- Farnesyldiphosphate => PPi + (+)-Valencene (rxn14163, EC 4.2.3.73)
Consumed in:
- O2 + (+)-Valencene + Reduced flavin <=> H2O + H+ + Flavin + Nootkatol (rxn40818)
- 2 O2 + (+)-Valencene + 2 Reduced flavin <=> 3 H2O + 2 H+ + 2 Flavin + Nootkatone (rxn45470)
- 2 O2 + (+)-Valencene + 2 reduced [NADPH--hemoprotein reductase] <=> 3 H2O + 2 H+ + Nootkatone + 2 oxidized [NADPH--hemoprotein reductase] (rxn54334)
- O2 + (+)-Valencene + reduced [NADPH--hemoprotein reductase] <=> H2O + H+ + alpha-nootkatol + oxidized [NADPH--hemoprotein reductase] (rxn54335)